MNXR166972: pentalenic acid synthase

Reaction: reduced 2[4Fe-4S]-[ferredoxin] (MNXM1089883) + O2 (MNXM735438) + 1-deoxypentalenate (MNXM7995) = oxidized 2[4Fe-4S]-[ferredoxin] (MNXM1089884) + pentalenate (MNXM732309) + H2O (WATER)
Not balanced or not checked.
Compounds:
- reduced 2[4Fe-4S]-[ferredoxin] (MNXM1089883; rheaG:10002)
- O2 (MNXM735438; chebi:15379), O2, charge 0, SMILES O=O
- 1-deoxypentalenate (MNXM7995; chebi:68650), C15H21O2, charge -1, SMILES C[C@@H]1CC[C@H]2C(C(=O)[O-])=C[C@@H]3CC(C)(C)C[C@@]132
- oxidized 2[4Fe-4S]-[ferredoxin] (MNXM1089884; rheaG:10004)
- pentalenate (MNXM732309; chebi:68649), C15H21O3, charge -1, SMILES C[C@@H]1CC[C@H]2C(C(=O)[O-])=C[C@@H]3[C@@H](O)C(C)(C)C[C@@]132
- H2O (WATER; mnx:WATER), H2O, charge 0, SMILES [H]O[H]
EC numbers: 1.14.15.11 (pentalenic acid synthase)

The same reaction in each source database:
- Rhea 34499: 1-deoxypentalenate + reduced 2[4Fe-4S]-[ferredoxin] + O2 + 2 H(+) = pentalenate + oxidized 2[4Fe-4S]-[ferredoxin] + H2O
